Organism: Mus musculus
Source: PhosphoSitePlus regulatory sites

Modified sites with a known effect (3):
- T281 phosphorylation: QRRQASNtPSHIPIS | process: transcription, induced | PMID 16407227
- T304 phosphorylation: QPIPQPTtPVSSFTS | process: transcription, induced | PMID 16407227
- T373 phosphorylation: GRSYDTYtPPHMQTH | process: transcription, induced | PMID 16407227

Protein: Pax6 (paired box 6)
Protein type: DNA-binding; Motility/polarity/chemotaxis; Transcription factor
UniProt: P63015
